6-phosphofructokinase, M4 homotetramer
Organism: Mus musculus
Complex Portal accession: CPX-2049
Also called: Phosphofructokinase, muscle-type homotetramer; PFK-M4; 6-phosphofructokinase; phosphofructokinase; phosphohexokinase; 6PF-1-K; Pfk-1; PFK
Assembly: Homotetramer

Catalyzes the phosphorylation of fructose 6-phosphate to fructose 1,6-bisphosphate in the presence of MgATP, the first irreversible step for glycolysis. Predominant form in skeletal muscle.

Properties: Km vs fructose bisphosphate=2.0mM when [ATP]=2.0mM. Inhibited by ATP and citrate; activated by glucose 1,6 diphosphate.

Gene Ontology: 6-phosphofructokinase complex (GO:0005945); 6-phosphofructokinase activity (GO:0003872); glycolysis (GO:0006096)

Components:
Pfkm (ATP-dependent 6-phosphofructokinase, muscle type, UniProt P47857), 4 copies

EC: 2.7.1.11
Rhea reactions: RHEA:16109
Evidence: biological system reconstruction evidence based on orthology evidence used in manual assertion (ECO:0005544)
References: PMID 11949936